# hsa-miR-27a
Organism: Homo sapiens
Identifier: MIMAT0000084

Regulation collected from pathway and interaction resources:
- HIF1A (Hypoxia-inducible factor 1-alpha) induces transcription of hsa-miR-27a [TransmiR; PMID 24517586, 26292288, 27783707]
- RUNX1 (Runt-related transcription factor 1) activates (majority of sources) or inhibits hsa-miR-27a [TransmiR; PMID 19114653, 19826043, 23752185]
- MYC (Myc proto-oncogene protein) activates (majority of sources) or inhibits hsa-miR-27a [TransmiR; PMID 23649631, 25519956]
- AR (Androgen receptor) induces transcription of hsa-miR-27a [TransmiR; PMID 23451058]
- EGR1 (Early growth response protein 1) regulates transcription of hsa-miR-27a [TransmiR; PMID 20811575]
- EPAS1 (Endothelial PAS domain-containing protein 1) induces transcription of hsa-miR-27a [TransmiR; PMID 24517586]
- EZH2 (Histone-lysine N-methyltransferase EZH2) represses transcription of hsa-miR-27a [TransmiR; PMID 25648270]
- GATA1 (Erythroid transcription factor) induces transcription of hsa-miR-27a [TransmiR; PMID 24049083]
- GATA2 (Endothelial transcription factor GATA-2) represses transcription of hsa-miR-27a [TransmiR; PMID 24049083]
- KLF3 (Krueppel-like factor 3) represses transcription of hsa-miR-27a [TransmiR; PMID 23918807]
- KMT2A (Histone-lysine N-methyltransferase 2A) induces transcription of hsa-miR-27a [TransmiR; PMID 24824656]
- MEF2A (Myocyte-specific enhancer factor 2A) induces transcription of hsa-miR-27a [TransmiR; PMID 26870816]
- MEN1 (Menin) induces transcription of hsa-miR-27a [TransmiR; PMID 24824656]
- MYCN (N-myc proto-oncogene protein) represses transcription of hsa-miR-27a [TransmiR; PMID 27167114]
- NFATC3 (Nuclear factor of activated T-cells, cytoplasmic 3) induces transcription of hsa-miR-27a [TransmiR; PMID 19574461]
- RELA (Transcription factor p65) induces transcription of hsa-miR-27a [TransmiR; PMID 26378023]
- RUNX2 (Runt-related transcription factor 2) represses transcription of hsa-miR-27a [TransmiR; PMID 20980664]
- SMAD2 (SMAD family member 2) induces transcription of hsa-miR-27a [TransmiR; PMID 26600197]
- SMAD3 (SMAD family member 3) induces transcription of hsa-miR-27a [TransmiR; PMID 26600197]
- SON (Protein SON) represses transcription of hsa-miR-27a [TransmiR; PMID 23322776]
- SP1 (Transcription factor Sp1) induces transcription of hsa-miR-27a [TransmiR; PMID 27099864]
- TGFB1 (Transforming growth factor beta-1 proprotein) induces transcription of hsa-miR-27a [TransmiR; PMID 18508316]
- TLR2 (Toll-like receptor 2) represses transcription of hsa-miR-27a [TransmiR; PMID 24835395]
- TLR4 (Toll-like receptor 4) represses transcription of hsa-miR-27a [TransmiR; PMID 24835395]
- TP53 (Cellular tumor antigen p53) represses transcription of hsa-miR-27a [TransmiR; PMID 26886852]
- TWIST1 (Twist-related protein 1) represses transcription of hsa-miR-27a [TransmiR; PMID 26980408]
- ZIC1 (Zinc finger protein ZIC 1) represses transcription of hsa-miR-27a [TransmiR; PMID 24457242]